EC 1.8.7.3: ferredoxin:CoB-CoM heterodisulfide reductase (BRENDA) (part 2 of 2)
Reaction: 2 oxidized ferredoxin [iron-sulfur] cluster + CoB + CoM = 2 reduced ferredoxin [iron-sulfur] cluster + CoM-S-S-CoB + 2 H+

Expression:
- up-regulated (enzyme expression is upregulated in tetrathionate-grown cells); Acidithiobacillus caldus [Mangold 2011]

Localisation:
- cytoplasm; Methanomassiliicoccus luminyensis, Methanosarcina acetivorans [Kroeninger 2016, Buan 2010]
- membrane; Methanothermobacter wolfeii, Methanothermococcus thermolithotrophicus, Methanocaldococcus jannaschii [Wagner 2017]
- membrane (membrane-bound); Methanomassiliicoccus luminyensis [Kroeninger 2019]

Subunits:
- three-dimensional map and model of the dimeric Fdh-Hdr-Fmd complex, its active sites, and Fe-S cluster relay. The structure of the D3-hexameric complex is made by threefold repetition of the dimeric structure, and contains dimeric organization of Hdr and Fmd subunits. Mass spectrometry reveals that the Fdh-Hdr-Fmd complex elutes from gel filtration primarily as a 1-MDa dimer of subunits FdhAB-MvhD-HdrABCFmdABCDFG. The Fdh-Hdr complexes are isolated as two oligomeric states, which contain FdhAB-MvhD-HdrABCFmdF. Two of five isoenzymes of FdhA and are detected in all complexes; Methanospirillum hungatei [Watanabe 2021]
- x * 18000, subunit HdrC2, SDS-PAGE; Methanosarcina acetivorans [Yan 2017]
- x * 33000, subunit HdrB2, SDS-PAGE; Methanosarcina acetivorans [Yan 2017]
- More the HdrABC subunits have different catalytic activities and contain the cofactors that comprise the electron-transferring conduits and heterodisulfide binding site, and facilitate the bifurcation of electrons from the sole flavin adenine dinucleotide (FAD) molecule in HdrA; Methanothermococcus thermolithotrophicus [Lubner 2017]
- oligomer (structure analysis of the native heterododecameric HdrABC-MvhAGD complex, overview. The multisubunit enzyme complex is composed of a dimer of two HdrABC-MvhAGD heterohexamers with a flavin-containing HdrA dimer in the center, to which two catalytic arms, MvhAGD and HdrBC, are attached); Methanocaldococcus jannaschii [Wagner 2017]
- oligomer (structure analysis of the native heterododecameric HdrABC-MvhAGD complex, overview. The multisubunit enzyme complex is composed of a dimer of two HdrABC-MvhAGD heterohexamers with a flavin-containing HdrA dimer in the center, to which two catalytic arms, MvhAGD and HdrBC, are attached. HdrA is tightly associated with HdrA' (amino acid residues of the partner protomer are marked with an apostrophe) and comprises anN-terminal (1 to 133), a thioredoxin-reductase (145 to 236 and 315 to 567), an inserted ferredoxin (237 to 314), and a C-terminal ferredoxin domain (568 to 654)); Methanothermococcus thermolithotrophicus [Wagner 2017]
- oligomer (the multisubunit enzyme complex is composed of a dimer of two HdrABC-MvhAGD heterohexamers with a flavin-containing HdrA dimer in the center, to which two catalytic arms, MvhAGD and HdrBC, are attached); Methanothermobacter wolfeii [Wagner 2017]

Crystal structure:
- analysis of the crystal structure of the Hdr-[NiFe]-hydrogenase complex (HdrABC·MvhAGD) from Methanothermococcus thermolithotrophicus with and without bound heterodisulfide components, overview. The HdrABC·MvhAGD complex is abundant in iron-sulfur cofactors, with 11 [4 Fe-4S] clusters, one [2 Fe-2S], a Ni-Fe site for H2 catalysis, and two noncubane iron-sulfur clusters Methanothermococcus thermolithotrophicus; Methanothermococcus thermolithotrophicus [Lubner 2017]
- purified dimeric Fdh-Hdr-Fmd, X-ray diffraction structure analysis at 2.6 A resolution and mapping of the HdrABC dimeric core (excluding N- and C-terminal domains of HdrA), symmetry expansion and focused classifications and refinements give subregions at 3.0-3.6 A resolution; Methanospirillum hungatei [Watanabe 2021]
- purified HdrABC-MvhAGD complex, X-ray diffraction structure determination and analysis at 2.15 A resolution; Methanothermococcus thermolithotrophicus [Wagner 2017]
- purified HdrABC-MvhAGD complex, X-ray diffraction structure determination and analysis at 4.35 A resolution; Methanothermobacter wolfeii [Wagner 2017]

Cloning:
- expressed in Escherichia coli BL21(DE3) cells; Methanosarcina acetivorans [Yan 2017]
- expressed in Escherichia coli BL21(DE3)-pCodonPlus-RIL cells; Methanothermobacter marburgensis [Hamann 2007]

Purification:
- phenyl-Sepharose column chromatography, and Superdex 200 gel filtration; Methanothermobacter marburgensis [Hamann 2007]
- purification of a massive (megadalton) complex of the electron-bifurcating Fdh-Hdr together with the CO2-reducing Fmd (Fdh-Hdr-Fmd hexamer), as well as of dimeric Fdh-Hdr-Fmd and Fdh-Hdr subcomplexes by anion exchange chromatography and gel filtration. Mass spectrometry reveals that the Fdh-Hdr-Fmd complex elutes from gel filtration primarily as a 1-MDa dimer of subunits FdhAB-MvhD-HdrABCFmdABCDFG. The Fdh-Hdr complexes are isolated as two oligomeric states, which contain FdhAB-MvhD-HdrABCFmdF. Two of five isoenzymes of FdhA and are detected in all complexes; Methanospirillum hungatei [Watanabe 2021]
- Q-Sepharose column chromatography and Superdex 200 gel filtration; Desulfovibrio vulgaris [Ramos 2015]

Application:
- the HdrABC-MvhAGD atomic model serves as a structural template for numerous HdrABC homologs involved in diverse microbial metabolic pathways; Methanothermobacter wolfeii, Methanothermococcus thermolithotrophicus, Methanocaldococcus jannaschii [Wagner 2017]

Names used:
- cf. EC 1.8.98.1, EC 1.8.98.4, and EC 1.8.98.5; Methanothermobacter wolfeii, Methanothermococcus thermolithotrophicus, Methanocaldococcus jannaschii [Wagner 2017]
- CoB-CoM heterodisulfide reductase; Methanothermococcus thermolithotrophicus [Lubner 2017, Yan 2018]
- CoB-CoM heterodisulfide reductase iron-sulfur subunit A; Methanospirillum hungatei [Watanabe 2021]
- CoB-S-S-CoM reductase; Methanosarcina acetivorans [Buan 2010]
- Coenzyme B-Coenzyme M heterodisulfide reductase; Methanosarcina acetivorans [Buan 2010]
- ferredoxin:heterodisulfide oxidoreductase; Methanomassiliicoccus luminyensis [Kroeninger 2019]
- HDR; Methanothermococcus thermolithotrophicus, Methanospirillum hungatei [Lubner 2017, Watanabe 2021]
- HdrABC; Desulfovibrio vulgaris, Methanomassiliicoccus luminyensis, Methanothermobacter marburgensis, Acidithiobacillus caldus, Methanosarcina acetivorans, Methanothermococcus thermolithotrophicus, Methanothermobacter wolfeii, Methanocaldococcus jannaschii, Methanospirillum hungatei [Ramos 2015, Kroeninger 2016, Hamann 2007, Mangold 2011, Buan 2010, Yan 2018, Wagner 2017, Watanabe 2021]
- HdrB; Methanothermobacter marburgensis [Fielding 2013]
- HdrB (subunit); Desulfovibrio vulgaris, Methanomassiliicoccus luminyensis, Methanothermobacter marburgensis, Methanosarcina acetivorans [Ramos 2015, Kroeninger 2016, Hamann 2007, Buan 2010]
- HdrB2 (subunit); Methanosarcina acetivorans [Yan 2017]
- HdrB2C2 (subunit); Methanosarcina acetivorans [Yan 2017]
- HdrD; Methanomassiliicoccus luminyensis [Kroeninger 2019]
- heterodisulfide reductase; Acidithiobacillus caldus, Methanothermococcus thermolithotrophicus, Methanomassiliicoccus luminyensis, Methanothermobacter wolfeii, Methanocaldococcus jannaschii, Methanospirillum hungatei [Mangold 2011, Lubner 2017, Kroeninger 2019, Wagner 2017, Watanabe 2021]
- Mhun_1838; Methanospirillum hungatei [Watanabe 2021]

References:
[Ramos 2015] Ramos, A.R.; Grein, F.; Oliveira, G.P.; Venceslau, S.S.; Keller, K.L.; Wall, J.D.; Pereira, I.A. The FlxABCD-HdrABC proteins correspond to a novel NADH dehydrogenase/heterodisulfide reductase widespread in anaerobic bacteria and involved in ethanol metabolism in Desulfovibrio vulgaris Hildenborough (2015), Environ. Microbiol., 17, 2288-2305 .
[Kroeninger 2016] Kroeninger, L.; Berger, S.; Welte, C.; Deppenmeier, U. Evidence for the involvement of two heterodisulfide reductases in the energy-conserving system of Methanomassiliicoccus luminyensis (2016), FEBS J., 283, 472-483 .
[Yan 2017] Yan, Z.; Wang, M.; Ferry, J.G. A ferredoxin- and F420H2-dependent, electron-bifurcating, heterodisulfide reductase with homologs in the domains Bacteria and Archaea (2017), mBio, 8, e02285-16 .
[Hamann 2007] Hamann, N.; Mander, G.J.; Shokes, J.E.; Scott, R.A.; Bennati, M.; Hedderich, R. A cysteine-rich CCG domain contains a novel [4Fe-4S] cluster binding motif as deduced from studies with subunit B of heterodisulfide reductase from Methanothermobacter marburgensis (2007), Biochemistry, 46, 12875-12885 .
[Mangold 2011] Mangold, S.; Valdes, J.; Holmes, D.S.; Dopson, M. Sulfur metabolism in the extreme acidophile Acidithiobacillus caldus (2011), Front. Microbiol., 10, 17 .
[Fielding 2013] Fielding, A.J.; Parey, K.; Ermler, U.; Scheller, S.; Jaun, B.; Bennati, M. Advanced electron paramagnetic resonance on the catalytic iron-sulfur cluster bound to the CCG domain of heterodisulfide reductase and succinate quinone reductase (2013), J. Biol. Inorg. Chem., 18, 905-915 .
[Buan 2010] Buan, N.R.; Metcalf, W.W. Methanogenesis by Methanosarcina acetivorans involves two structurally and functionally distinct classes of heterodisulfide reductase (2010), Mol. Microbiol., 75, 843-853 .
[Lubner 2017] Lubner, C.E.; Peters, J.W. Electron bifurcation makes the puzzle pieces fall energetically into place in methanogenic energy conservation (2017), ChemBioChem, 18, 2295-2297 .
[Kroeninger 2019] Kroeninger, L.; Steiniger, F.; Berger, S.; Kraus, S.; Welte, C.U.; Deppenmeier, U. Energy conservation in the gut microbe Methanomassiliicoccus luminyensis is based on membrane-bound ferredoxin oxidation coupled to heterodisulfide reduction (2019), FEBS J., 286, 3831-3843 .
[Yan 2018] Yan, Z.; Ferry, J. Electron bifurcation and confurcation in methanogenesis and reverse methanogenesis (2018), Front. Microbiol., 9, 1322 .
[Wagner 2017] Wagner, T.; Koch, J.; Ermler, U.; Shima, S. Methanogenic heterodisulfide reductase (HdrABC-MvhAGD) uses two noncubane [4Fe-4S] clusters for reduction (2017), Science, 357, 699-703 .
[Watanabe 2021] Watanabe, T.; Pfeil-Gardiner, O.; Kahnt, J.; Koch, J.; Shima, S.; Murphy, B. Three-megadalton complex of methanogenic electron-bifurcating and CO2-fixing enzymes (2021), Science, 373, 1151-1156 .